Organism: Homo sapiens

Receptors in cell-cell communication lists:
1. KLRK1 (NKG2-D type II integral membrane protein): listed by CellChatDB (via LIANA), CellChatDB v2, CellTalkDB, ConnectomeDB2025, LRdb, NicheNet v2, OmniPath ligrecextra, Ramilowski 2015, connectomeDB2020, iTALK; MHC-I signalling; cell-cell contact; secreted ligand; literature supported; stimulation; PMID 24223577, 12732206, 14508119, 29651291, 19658097, 28559451, 19436053
2. HCST+KLRK1: listed by CellPhoneDB (via LIANA), LIANA consensus, OmniPath ligrecextra; PMID 15771571, 24223577, 10894171, 12732206
3. KLRK1+HCST: listed by CellChatDB v2, CellPhoneDB v5, ICELLNET v2; MHC-I signalling; secreted signaling; Signaling by Killer Cell Lectin Like Receptor K1; ligand-receptor; HLA recognition; PMID 10894171, 24223577, 15771571, 12732206
4. HCST (Hematopoietic cell signal transducer): listed by NicheNet v2

Ligand: RAET1E
Protein name: Retinoic acid early transcript 1E